Finasteride
Xenopus laevis, Comparative Toxicogenomics Database, MeSH D018120

Interactions in context:
- Finasteride inhibits the reaction [[6-fluorotestosterone co-treated with Norgestrel] binds to and results in increased activity of AR.L protein] (PMID 33049310)
- Finasteride binds to and results in increased activity of ESR1.L protein (PMID 33049310)
- Finasteride binds to and results in increased activity of ESR2.L protein (PMID 33049310)
